Reaction: H2O + 2-Aminobenzoyl-KLRSLKQ-N-(2,4-dinitrophenyl)ethylenediamine <-> SLKQ-N-(2,4-dinitrophenyl)ethylenediamine + 2-Aminobenzoyl-KLR (SABIO-RK)

Homo sapiens: Serine endopeptidases (EC 3.4.21), KLK6 (Q92876). Source: Substrate specificity of human kallikrein 6: salt and glycosaminoglycan activation effects (PMID 16321973).
  - 2-Aminobenzoyl-KLRSLKQ-N-(2,4-dinitrophenyl)ethylenediamine + H2O => 2-Aminobenzoyl-KLR + SLKQ-N-(2,4-dinitrophenyl)ethylenediamine; recombinant; pH 7.5, 37 °C; concentration(2-Aminobenzoyl-KLRSLKQ-N-(2,4-dinitrophenyl)ethylenediamine) 1e-07 to 1e-05 M, kcat/Km(2-Aminobenzoyl-KLRSLKQ-N-(2,4-dinitrophenyl)ethylenediamine) 3.083e+06 M^-1 s^-1, kcat 11.1 s^-1, Km(2-Aminobenzoyl-KLRSLKQ-N-(2,4-dinitrophenyl)ethylenediamine) 3.6e-06 M, concentration(unknown compound) 7.5e-09 to 1.5e-08 M
  - H2O + 2-Aminobenzoyl-KLRSLKQ-N-(2,4-dinitrophenyl)ethylenediamine => 2-Aminobenzoyl-KLR + SLKQ-N-(2,4-dinitrophenyl)ethylenediamine; recombinant; pH 9, 37 °C; concentration(unknown compound) 7.5e-09 to 1.5e-08 M, kcat/Km(2-Aminobenzoyl-KLRSLKQ-N-(2,4-dinitrophenyl)ethylenediamine) 3.18e+05 M^-1 s^-1, Km(2-Aminobenzoyl-KLRSLKQ-N-(2,4-dinitrophenyl)ethylenediamine) 2.2e-06 M, kcat 0.7 s^-1, concentration(2-Aminobenzoyl-KLRSLKQ-N-(2,4-dinitrophenyl)ethylenediamine) 1e-07 to 1e-05 M